SLC35A1 (Homo sapiens): relations recorded in Comparative Toxicogenomics Database

SLC35A1 is affected by (-)-epigallocatechin 3-gallate [PMID 22079256]; 17beta-estradiol [PMID 31614463]; 2-methylcholine [PMID 21179406]; 5-aza-2'-deoxycytidine [PMID 23300844]; CH-223191 [PMID 28655636]; Lactic Acid [PMID 30851411]; N(alpha)-methyl-L-tryptophan [PMID 31054353]; Nicotine [PMID 16949557]; acrolein [PMID 32699268]; all-trans-retinoic acid [PMID 33167477]; alpha-pinene [PMID 32699268]; bisphenol A [PMID 33376534]; butan-1-ol [PMID 29432896]; cisplatin [PMID 23300844]; copper(II) sulfate [PMID 19549813]; cyclosporin A [PMID 25562108]; dicrotophos [PMID 28302478]; ethanol [PMID 29432896]; methyl methanesulfonate [PMID 23649840, 26011545]; nickel atom [PMID 23195993]; ozone [PMID 32699268]; potassium chromate [PMID 22079256]; quercetin [PMID 21632981]; valproic acid [PMID 25979313, 29154799]; volatile organic compound [PMID 32699268].